Pathway figure: Systems Biology Comparison of Ovarian Cancers Implicates Putative Somatic Driver Mutations through Protein-Protein Interaction Models
Paper: A Systems Biology Comparison of Ovarian Cancers Implicates Putative Somatic Driver Mutations through Protein-Protein Interaction Models. Mary Qu Yang, et al. PLoS One. 2016;11(10):e0163353. PMC5082879, F3
Candidate Homo sapiens genes, from OCR of the figure and alias matching: NUFIP1, PMS1, ITGB3, CCNG1, BRCA1, NPM1, MYC, DOK1, MLH1, TP53, FRAS1, MLH3, ERBB2, STAT3, CHEK1, CP, SDC1, BTRC, RFC4, YWHAZ, CDC27, TGFBR3, SDC2, CUL1, MYBL2, CAV1, C1QA, CCT4, E2F1, ADAMTS4, TRAF2, DNTT, PCNA

Caption: (A-I) Subnetworks include genes such as TP53, BRCA1, and MYC, which are mutated in ovarian carcinomas although their expression level is not significantly altered (white nodes). Red nodes indicate overexpression of genes in HGSOC subnetworks, and green nodes indicate underexpression. Abbreviations: cell cycle (CC), cell growth (CG), cell proliferation (CP), cell differentiation (CD), DNA damage (DD), DNA repair (DDR), DNA replication (DRN), regulation of kinase activity (RKA), receptor protein tyrosine kinase signaling pathway (RTKs), positive regulation of metabolic process (PRM), response to drug (RD), response to stress (RS).
